iECSP_1301: Alanine and Aspartate Metabolism
Organism: Escherichia coli O157:H7 str. TW14359
10 reactions and 13 genes.

- L-Alanine <=> D-Alanine in the cytosol. Alanine racemase (EC 5.1.1.1), encoded by dadX [ECSP_1587] or alr [ECSP_5149].
- D-Alanine + FAD + H2O => FADH2 + Ammonium + Pyruvate in the cytosol. D-Amino acid dehydrogenase (EC 1.4.99.1), encoded by dadA [ECSP_1586].
- 2-Oxoglutarate + L-Alanine <=> L-Glutamate + Pyruvate in the cytosol. L-alanine transaminase (EC 2.6.1.2), encoded by yfbQ [ECSP_3164] or yfdZ [ECSP_3329].
- 2-Oxoglutarate + L-Aspartate <=> L-Glutamate + Oxaloacetate in the cytosol. Aspartate transaminase (EC 2.6.1.1), encoded by aspC [ECSP_1032].
- L-Asparagine + H2O => L-Aspartate + Ammonium in the periplasm. L-asparaginase (EC 3.5.1.38, 3.5.5.4, 3.5.1.1), encoded by ansB [ECSP_3928].
- 3-Methyl-2-oxobutanoate + L-Alanine => Pyruvate + L-Valine in the cytosol. Valine-pyruvate aminotransferase (EC 2.6.1.66), encoded by avtA [ECSP_4568].
- L-Aspartate => Fumarate + Ammonium in the cytosol. L-aspartase (EC 4.3.1.1), encoded by aspA [ECSP_5239].
- L-Asparagine + H2O => L-Aspartate + Ammonium in the cytosol. L-asparaginase (EC 3.5.1.38, 3.5.5.4, 3.5.1.1), encoded by ansA [ECSP_2336] or iaaA.
- L-Aspartate + ATP + L-Glutamine + H2O => AMP + L-Asparagine + L-Glutamate + H+ + Diphosphate in the cytosol. Asparagine synthase (glutamine-hydrolysing) (EC 6.3.5.4), encoded by asnB [ECSP_0721].
- L-Aspartate + ATP + Ammonium => AMP + L-Asparagine + H+ + Diphosphate in the cytosol. Asparagine synthetase (EC 6.3.1.1, 6.3.5.4), encoded by asnA [ECSP_4794].

Genes: dadX, alr, yfbQ, yfdZ, aspA, aspC, ansA, iaaA, ansB, asnB, asnA, dadA, avtA